MNXR116602: RXN-10946.c

Reaction: 1D-myo-inositol 1,4,5,6-tetrakisphosphate + H2O = 1D-myo-inositol 1,4,5-trisphosphate + phosphate
Mass and charge balanced.
Compounds:
- 1D-myo-inositol 1,4,5,6-tetrakisphosphate (MNXM1102088; chebi:57627), C6H8O18P4, charge -8, SMILES O=P([O-])([O-])O[C@@H]1[C@@H](OP(=O)([O-])[O-])[C@H](OP(=O)([O-])[O-])[C@@H](O)[C@@H](O)[C@H]1OP(=O)([O-])[O-]
- H2O (WATER; mnx:WATER), H2O, charge 0, SMILES [H]O[H]
- 1D-myo-inositol 1,4,5-trisphosphate (MNXM1103971; chebi:203600), C6H9O15P3, charge -6, SMILES O=P([O-])([O-])O[C@@H]1[C@H](O)[C@H](O)[C@@H](OP(=O)([O-])[O-])[C@H](OP(=O)([O-])[O-])[C@H]1O
- phosphate (MNXM9; chebi:43474), HO4P, charge -2, SMILES [H]OP(=O)([O-])[O-]
EC numbers: 3.1.3; 3.1.3.-; 3.1.3.62 (multiple inositol-polyphosphate phosphatase)

The same reaction in each source database:
- MetaCyc RXN-10946: D-myo-inositol (1,4,5,6)-tetrakisphosphate + H2O => D-myo-inositol (1,4,5)-trisphosphate + phosphate
- Rhea 77147: 1D-myo-inositol 1,4,5,6-tetrakisphosphate + H2O = 1D-myo-inositol 1,4,5-trisphosphate + phosphate
- ModelSEED rxn21248 (RXN-10946.c): H2O + Inositol 1,4,5,6-tetrakisphosphate = Phosphate + Ins(1,4,5)P3
- ModelSEED rxn21249 (RXN-10946.r): H2O + Inositol 1,4,5,6-tetrakisphosphate = Phosphate + Ins(1,4,5)P3
